ZNF655: pathway-derived functional interactions
Reactome functional interaction network. Organism: Homo sapiens.

ZNF655 is acted on by [expression control] SPI1.